Organism: Rickettsia canadensis (strain McKiel)

Sub-pathway: menaquinol from 1,4-dihydroxy-2-naphthoate
Step 2 of 2: Ubiquinone/menaquinone biosynthesis C-methyltransferase UbiE, gene ubiE (A1E_04510), UniProt A8EZP4, EC 2.1.1.163, 2.1.1.201
  a 2-demethylmenaquinol + S-adenosyl-L-methionine = a menaquinol + S-adenosyl-L-homocysteine + H(+) [RHEA:42640]
  a 2-methoxy-6-(all-trans-polyprenyl)benzene-1,4-diol + S-adenosyl-L-methionine = a 5-methoxy-2-methyl-3-(all-trans-polyprenyl)benzene-1,4-diol + S-adenosyl-L-homocysteine + H(+) [RHEA:28286]
  Function: Methyltransferase required for the conversion of demethylmenaquinol (DMKH2) to menaquinol (MKH2) and the conversion of 2-polyprenyl-6-methoxy-1,4-benzoquinol (DDMQH2) to 2-polyprenyl-3-methyl-6-methoxy-1,4-benzoquinol (DMQH2).
  Evidence for the pathway: by sequence model

Pathway: menaquinone biosynthesis (quinol/quinone metabolism) in Rickettsia canadensis (strain McKiel).
